Glycerol degradation via glycerol kinase pathway in Desulforamulus reducens (strain ATCC BAA-1160 / DSM 100696 / MI-1) (Desulfotomaculum reducens)

Class: Polyol metabolism

Sub-pathway: sn-glycerol 3-phosphate from glycerol
Step 1 of 1: Glycerol kinase, gene glpK (Dred_2845), UniProt A4J8E6, EC 2.7.1.30
  glycerol + ATP = sn-glycerol 3-phosphate + ADP + H(+) [RHEA:21644]
  Regulation: Activated by phosphorylation and inhibited by fructose 1,6-bisphosphate (FBP).
  Evidence for the pathway: by sequence model
